Organism: Nitrobacter hamburgensis (strain DSM 10229 / NCIMB 13809 / X14)

Member: Phospho-N-acetylmuramoyl-pentapeptide-transferase, gene mraY (Nham_1276), UniProt Q1QNU6, EC 2.7.8.13
  UDP-N-acetyl-alpha-D-muramoyl-L-alanyl-gamma-D-glutamyl-meso-2,6-diaminopimeloyl-D-alanyl-D-alanine + di-trans,octa-cis-undecaprenyl phosphate = di-trans,octa-cis-undecaprenyl diphospho-N-acetyl-alpha-D-muramoyl-L-alanyl-D-glutamyl-meso-2,6-diaminopimeloyl-D-alanyl-D-alanine + UMP [RHEA:28386]
  Cofactors: Mg(2+)
  Location: Cell inner membrane; Multi-pass membrane protein
  Function: Catalyzes the initial step of the lipid cycle reactions in the biosynthesis of the cell wall peptidoglycan: transfers peptidoglycan precursor phospho-MurNAc-pentapeptide from UDP-MurNAc-pentapeptide onto the lipid carrier undecaprenyl phosphate, yielding undecaprenyl-pyrophosphoryl-MurNAc-pentapeptide, known as lipid I.
  Evidence for the pathway: by sequence model
Member: Biosynthetic peptidoglycan transglycosylase, gene mtgA (Nham_0624), UniProt Q1QQI5, EC 2.4.99.28
  [GlcNAc-(1->4)-Mur2Ac(oyl-L-Ala-gamma-D-Glu-L-Lys-D-Ala-D-Ala)](n)-di-trans,octa-cis-undecaprenyl diphosphate + beta-D-GlcNAc-(1->4)-Mur2Ac(oyl-L-Ala-gamma-D-Glu-L-Lys-D-Ala-D-Ala)-di-trans,octa-cis-undecaprenyl diphosphate = [GlcNAc-(1->4)-Mur2Ac(oyl-L-Ala-gamma-D-Glu-L-Lys-D-Ala-D-Ala)](n+1)-di-trans,octa-cis-undecaprenyl diphosphate + di-trans,octa-cis-undecaprenyl diphosphate + H(+) [RHEA:23708]
  Location: Cell inner membrane; Single-pass membrane protein
  Function: Peptidoglycan polymerase that catalyzes glycan chain elongation from lipid-linked precursors.
  Evidence for the pathway: by sequence model
Member: UDP-N-acetylglucosamine 1-carboxyvinyltransferase, gene murA (Nham_0285), UniProt Q1QRG4, EC 2.5.1.7
  phosphoenolpyruvate + UDP-N-acetyl-alpha-D-glucosamine = UDP-N-acetyl-3-O-(1-carboxyvinyl)-alpha-D-glucosamine + phosphate [RHEA:18681]
  Location: Cytoplasm
  Evidence for the pathway: by sequence model
Member: UDP-N-acetylenolpyruvoylglucosamine reductase, gene murB (Nham_1282), UniProt Q1QNU0, EC 1.3.1.98
  UDP-N-acetyl-alpha-D-muramate + NADP(+) = UDP-N-acetyl-3-O-(1-carboxyvinyl)-alpha-D-glucosamine + NADPH + H(+) [RHEA:12248]
  Cofactors: FAD
  Location: Cytoplasm
  Function: Cell wall formation.
  Evidence for the pathway: by sequence model
Member: UDP-N-acetylmuramate--L-alanine ligase, gene murC (Nham_1280), UniProt Q1QNU2, EC 6.3.2.8
  UDP-N-acetyl-alpha-D-muramate + L-alanine + ATP = UDP-N-acetyl-alpha-D-muramoyl-L-alanine + ADP + phosphate + H(+) [RHEA:23372]
  Location: Cytoplasm
  Evidence for the pathway: by sequence model
Member: UDP-N-acetylmuramoylalanine--D-glutamate ligase, gene murD (Nham_1277), UniProt Q1QNU5, EC 6.3.2.9
  UDP-N-acetyl-alpha-D-muramoyl-L-alanine + D-glutamate + ATP = UDP-N-acetyl-alpha-D-muramoyl-L-alanyl-D-glutamate + ADP + phosphate + H(+) [RHEA:16429]
  Location: Cytoplasm
  Function: Cell wall formation. Catalyzes the addition of glutamate to the nucleotide precursor UDP-N-acetylmuramoyl-L-alanine (UMA).
  Evidence for the pathway: by sequence model
Member: UDP-N-acetylglucosamine--N-acetylmuramyl-(pentapeptide) pyrophosphoryl-undecaprenol N-acetylglucosamine transferase, gene murG (Nham_1279), UniProt Q1QNU3, EC 2.4.1.227
  di-trans,octa-cis-undecaprenyl diphospho-N-acetyl-alpha-D-muramoyl-L-alanyl-D-glutamyl-meso-2,6-diaminopimeloyl-D-alanyl-D-alanine + UDP-N-acetyl-alpha-D-glucosamine = di-trans,octa-cis-undecaprenyl diphospho-[N-acetyl-alpha-D-glucosaminyl-(1->4)]-N-acetyl-alpha-D-muramoyl-L-alanyl-D-glutamyl-meso-2,6-diaminopimeloyl-D-alanyl-D-alanine + UDP + H(+) [RHEA:31227]
  Location: Cell inner membrane; Peripheral membrane protein; Cytoplasmic side
  Function: Cell wall formation. Catalyzes the transfer of a GlcNAc subunit on undecaprenyl-pyrophosphoryl-MurNAc-pentapeptide (lipid intermediate I) to form undecaprenyl-pyrophosphoryl-MurNAc-(pentapeptide)GlcNAc (lipid intermediate II).
  Evidence for the pathway: by sequence model

Pathway: peptidoglycan biosynthesis (cell wall biogenesis) in Nitrobacter hamburgensis (strain DSM 10229 / NCIMB 13809 / X14).
